Organism: Legionella pneumophila (strain Corby)

Sub-pathway: D-glyceraldehyde 3-phosphate and acetaldehyde from 2-deoxy-alpha-D-ribose 1-phosphate
Step 1 of 2: Phosphopentomutase, gene deoB (LPC_2654), UniProt A5IGR8, EC 5.4.2.7
  2-deoxy-alpha-D-ribose 1-phosphate = 2-deoxy-D-ribose 5-phosphate [RHEA:27658]
  alpha-D-ribose 1-phosphate = D-ribose 5-phosphate [RHEA:18793]
  Cofactors: Mn(2+)
  Location: Cytoplasm
  Function: Isomerase that catalyzes the conversion of deoxy-ribose 1-phosphate (dRib-1-P) and ribose 1-phosphate (Rib-1-P) to deoxy-ribose 5-phosphate (dRib-5-P) and ribose 5-phosphate (Rib-5-P), respectively.
  Evidence for the pathway: by sequence model

Pathway: 2-deoxy-D-ribose 1-phosphate degradation (carbohydrate degradation) in Legionella pneumophila (strain Corby).
